Reaction: ubiquinol-7 (MNXM13205) + D-glucono-1,5-lactone (MNXM1369177) = ubiquinone-7 (MNXM13206) + beta-D-glucose (MNXM1364060)
Mass and charge balanced.
Compounds:
- ubiquinol-7 (MNXM13205; chebi:84432), C44H68O4, charge 0, SMILES COC1=C(O)C(C)=C(C/C=C(\C)CC/C=C(\C)CC/C=C(\C)CC/C=C(\C)CC/C=C(\C)CC/C=C(\C)CCC=C(C)C)C(O)=C1OC
- D-glucono-1,5-lactone (MNXM1369177; chebi:16217), C6H10O6, charge 0, SMILES O=C1O[C@H](CO)[C@@H](O)[C@H](O)[C@H]1O
- ubiquinone-7 (MNXM13206; chebi:46448), C44H66O4, charge 0, SMILES COC1=C(OC)C(=O)C(C/C=C(\C)CC/C=C(\C)CC/C=C(\C)CC/C=C(\C)CC/C=C(\C)CC/C=C(\C)CCC=C(C)C)=C(C)C1=O
- beta-D-glucose (MNXM1364060; chebi:15903), C6H12O6, charge 0, SMILES OC[C@H]1O[C@@H](O)[C@H](O)[C@@H](O)[C@@H]1O

The same reaction in each source database:
- ModelSEED: beta-D-Glucose + coenzyme-Q7 = Gluconolactone + ubiquinol(7)

Names: Quinoprotein glucose dehydrogenase; GLUCDEHYDROG-RXN.c.chlamyexp.CPD-9717_CPD-9955; Glucose dehydrogenase (pyrroloquinoline-quinone); glucose dehydrogenase; quinoprotein glucose dehydrogenase (PQQ, quinone)
EC numbers: 1.1.5.2 (quinoprotein glucose dehydrogenase (PQQ, quinone))
Source identifiers: ModelSEED rxn38876
MetaNetX MNXR182580
